Organism: Neisseria meningitidis serogroup C (strain 053442)

Member: Cysteine desulfurase IscS, gene iscS (NMCC_1293), UniProt A9M029, EC 2.8.1.7
  (sulfur carrier)-H + L-cysteine = (sulfur carrier)-SH + L-alanine [RHEA:43892]
  Cofactors: pyridoxal 5'-phosphate
  Location: Cytoplasm
  Evidence for the pathway: by sequence model

Pathway: iron-sulfur cluster biosynthesis (cofactor biosynthesis) in Neisseria meningitidis serogroup C (strain 053442).
